Reaction: alpha-maltopentaose (MNXM1104039) = 1-4-alpha-D-Glucan (MNXM733516) + H2O (WATER)
Not balanced or not checked.

The same reaction in each source database:
- ModelSEED: H2O + 1-4-alpha-D-Glucan = Maltopentaose

Names: ALPHA-AMYL-RXN.d; alpha-amylase
EC numbers: 3.2.1.1 (alpha-amylase)
Source identifiers: ModelSEED rxn27704
MetaNetX MNXR178104
